Kinase: MAPK9 (mitogen-activated protein kinase 9)
Species: Homo sapiens
Database: PhosphoSitePlus kinase-substrate dataset
Notation: residue and position, then seven residues on each side, with modifiable residues in lower case

Substrates (37):
- APLP2 (amyloid beta precursor like protein 2): T736 VEVDPMLtPEERHLN in APP_amyloid (in vitro)
- APP (amyloid beta precursor protein): T668 VEVDAAVtPEERHLs in APP_amyloid (in vitro)
- ATF2 (activating transcription factor 2): T69 sVIVADQtPtPtRFL (in vivo and in vitro); T71 IVADQtPtPtRFLkN (in vivo and in vitro); S90 GLFNELAsPFENEFk (in vitro)
- BAZ1B (bromodomain adjacent to zinc finger domain 1B): S158 ksDGACDsPssDKEN (in vitro)
- BCL2L1 (BCL2 like 1): T115 LTSQLHItPGTAYQS in Bcl-2 (in vitro); S62 PSWHLADsPAVNGAT (in vitro); T47 GTESEMEtPsAINGN (in vitro)
- BID (BH3 interacting domain death agonist): T59 EGyDELQtDGNRsSH in BID (in vivo and in vitro)
- BMAL1 (basic helix-loop-helix ARNT like 1): S592 DNDQGSSsPSNDEAA (in vivo, mouse kinase); S520 SPSSCGSsPLNITSt (in vivo, mouse kinase); T527 sPLNITStPPPDASS (in vivo, mouse kinase)
- CDC25C (cell division cycle 25C): S168 SEMKyLGsPIttVPK (in vivo and in vitro)
- CDK4 (cyclin dependent kinase 4): T172 YSYQMALtPVVVTLW in Pkinase (in vitro)
- CDKN1A (cyclin dependent kinase inhibitor 1A): S98 GGRRPGTsPALLQGT (in vitro); S130 sGEQAEGsPGGPGDs (in vitro); T57 NFDFVtEtPLEGDFA in CDI (in vitro)
- DCX (doublecortin): T321 TSSSQLStPKSKQsP (in vitro); S334 sPIStPTsPGSLRkH (in vitro); T331 SKQsPIStPTsPGSL (in vitro); T321 TSSSQLStPKSKQsP (in vivo, rat kinase); S334 sPIStPTsPGSLRkH (in vivo, rat kinase); T331 SKQsPIStPTsPGSL (in vivo, rat kinase)
- FOXO4 (forkhead box O4): T451 PIPKALGtPVLtPPt (in vivo); T455 ALGtPVLtPPtEAAS (in vivo)
- GORASP1 (golgi reassembly stacking protein 1): S274 DPLPGPGsPSHsAPD (in vivo)
- JDP2 (Jun dimerization protein 2): T148 VRtDsVKtPEsEGNP (in vitro)
- JUN (Jun proto-oncogene, AP-1 transcription factor subunit): S73 VGLLkLAsPELERLI in Jun (in vivo and in vitro); S63 kNsDLLtsPDVGLLk in Jun (in vivo and in vitro)
- LIMD1 (LIM domain containing 1): S277 RVsPGLPsPNLENGA (in vivo and in vitro); S272 TASsQRVsPGLPsPN (in vivo and in vitro); S421 LGSVLLDsPssPRVr (in vivo and in vitro); S424 VLLDsPssPRVrLPC (in vivo and in vitro)
- MAPK8IP1 (mitogen-activated protein kinase 8 interacting protein 1): T103 LIDAtGDtPGAEDDE (in vivo)
- MAPKAPK5 (MAPK activated protein kinase 5): T182 IDQGDLMtPQFtPyY in Pkinase (in vitro)
- MAPT (microtubule associated protein tau): T231 KKVAVVRtPPKsPss (in vitro); S202 sGyssPGsPGtPGsR (in vitro); T217 sRtPsLPtPPtREPK (in vitro); T181 ktPPAPktPPssGEP (in vitro); T212 tPGsRsRtPsLPtPP (in vitro)
- MARCKS (myristoylated alanine rich protein kinase C substrate): S46 VKVNGDAsPAAAEsG in MARCKS (in vitro)
- MFN2 (mitofusin 2): S27 HMAEVNAsPLkHFVT (in vivo and in vitro)
- MYC (MYC proto-oncogene, bHLH transcription factor): S86 sRRsGLCsPSyVAVt in Myc_N (in vitro); S77 LLPtPPLsPsRRsGL in Myc_N (in vitro)
- NFATC3 (nuclear factor of activated T cells 3): S163 SYRESSLsPsPASSI (in vivo and in vitro); S165 RESSLsPsPASSISs (in vivo and in vitro)
- NFATC4 (nuclear factor of activated T cells 4): S217 GLGsPLPsPRAsPRP (in vitro); S213 ASRFGLGsPLPsPRA (in vitro); S217 GLGsPLPsPRAsPRP (in vivo, mouse kinase); S213 ASRFGLGsPLPsPRA (in vivo, mouse kinase)
- PDX1 (pancreatic and duodenal homeobox 1): S66 QGsPPDIsPYEVPPL (in vitro); S61 LGALEQGsPPDIsPY (in vitro)
- PIN1 (peptidylprolyl cis/trans isomerase, NIMA-interacting 1): S115 sQFSDCssAkARGDL in Rotamase (in vivo)
- PSEN1 (presenilin 1): S319 NskyNAEstEREsQD in Presenilin (in vivo and in vitro); T320 skyNAEstEREsQDT in Presenilin (in vivo and in vitro)
- RPS6KB1 (ribosomal protein S6 kinase B1): S434 sFEPKIRsPRRFIGs (in vitro, mouse kinase)
- RRN3 (RNA polymerase I transcription factor RRN3): T200 IARYVPstPWFLMPI in RRN3 (in vitro)
- RXRA (retinoid X receptor alpha): S260 NMGLNPssPNDPVtN in Hormone_recep (in vivo)
- SLC6A4 (solute carrier family 6 member 4): T616 IKsItPEtPTEIPCG (in vitro)
- SREBF1 (sterol regulatory element binding transcription factor 1): S117 YPSMPAFsPGPGIkE (in vitro)
- STAT3 (signal transducer and activator of transcription 3): S727 NtIDLPMsPrTLDSL (in vivo and in vitro)
- TAB1 (TGF-beta activated kinase 1 (MAP3K7) binding protein 1): S438 tPTLTNQsPTLtLQS (in vivo)
- TOB1 (transducer of ERBB2, 1): S154 SSVSSsPsPPFGHSA (in vitro); S152 PASSVSSsPsPPFGH (in vitro); S164 FGHSAAVsPTFMPRS (in vitro)
- TP53 (tumor protein p53): S46 AMDDLMLsPDDIEQW in TAD2 (in vitro); S20 PLsQEtFsDLWkLLP in P53_TAD (in vivo and in vitro)
- YAP1 (Yes1 associated transcriptional regulator): T154 VVSGPAAtPTAQHLR (in vitro); T119 AGTAGALtPQHVRAH (in vitro); S317 GTQNPVSsPGMSQEL (in vitro); S138 SLQLGAVsPGTLTPT (in vitro); T362 SSySVPRtPDDFLNS (in vivo and in vitro)
